AKAP11: pathway-derived functional interactions
Reactome functional interaction network. Organism: Homo sapiens.

- AKAP11 is acted on by [expression control] ZBTB33.